Reaction: 3-(3,4-dihydroxyphenyl)propanoate (MNXM3476) [side 1] = 3-(3,4-dihydroxyphenyl)propanoate (MNXM3476) [side 2]
Mass and charge balanced. Transport between compartments.
Compounds:
- 3-(3,4-dihydroxyphenyl)propanoate (MNXM3476; chebi:58744), C9H9O4, charge -1, SMILES O=C([O-])CCC1=CC=C(O)C(O)=C1

The same reaction in each source database:
- ModelSEED: Dihydrocaffeic acid [outside] = Dihydrocaffeic acid [inside]

Names: transport of 3,4-dihydroxyphenylpropionate [extraorganism-cytosol](passive); TRANS-RXN-CPDIM-6116; transport of 3,4-dihydroxyphenylpropionate (passive)

Source identifiers: ModelSEED rxn12412
MetaNetX MNXR136980
